A lipid-related gene of Arabidopsis thaliana (LIPID MAPS Proteome Database).

The entry described above is LLG3, LORELEI-like-GPI anchored protein 3 (Arabidopsis thaliana).